iECD_1391: purine metabolism
Organism: Escherichia coli BL21(DE3)
1 reaction and 1 gene.

1. Deoxyadenylate kinase, EC 2.7.4.11, 2.7.4.13, 2.7.4.3
   ATP + DAMP <-> ADP + DADP  (cytosol)
   Genes: adk